Pyridoxamine
Rattus norvegicus, Comparative Toxicogenomics Database, MeSH D011733

Pyridoxamine results in decreased activity of protein:
- Gsr (PMID 24831520)

Pyridoxamine results in increased activity of protein:
- Sod2 (PMID 24831520)

Interactions in context:
- Pyridoxamine inhibits the reaction [Glucose results in increased expression of and results in increased activity of SPHK1 protein] (PMID 21998146)
- Pyridoxamine inhibits the reaction [Streptozocin results in increased expression of TGFB1 mRNA] (PMID 15309289)
- Pyridoxamine inhibits the reaction [Streptozocin results in increased expression of TNF protein] (PMID 15309289)

Effects on cell and tissue processes:
- Pyridoxamine results in decreased aconitate hydratase activity, in Brain, Mitochondria (PMID 24831520)
- Pyridoxamine affects regulation of mitochondrial membrane potential, in Brain, Mitochondria (PMID 24831520)
